Pathway: Adipogenesis
Organism: Homo sapiens
SIGNOR pathway: SIGNOR-AC

The transition from precursor stem cells into mature adipocytes is a very complex and highly controlled process. Several molecules, pathways and signals are required to accomplish this orchestrated programme. Multiple signals can influence whether stem cells form adipocytes, including extracellular factors such as the bone morphogenetic proteins (BMP 2/4/7), insulin (INS) and hormones (Glucocorticoids). All these factors activate the Peroxisome proliferator-activated receptor gamma (PPARG), that promotes the maturation of adipocytes.

Causal relations, from stimulus to outcome:
1. TGFB1 (Transforming growth factor beta-1 proprotein) [extracellular] up-regulates the activity of TGFBR1 [receptor] by binding.
  Evidence (PMID 22703233; Homo sapiens): TGFbeta signals are transmitted via a cell surface receptor complex consisting of the TGFbeta type I receptor (TbetaRI) and TGFbeta type II receptor (TbetaRII). To initiate signal transduction, TGFbeta binds to TbetaRII, which in turn recruits TbetaRI, leading to the formation of a tetrameric receptor complex.
2. INS (Insulin) [extracellular] up-regulates the activity of INSR [receptor] by binding.
  Evidence (PMID 2550426; Homo sapiens): Our previous studies indicated that amino acid residues 240-250 in the cysteine-rich region of the human insulin receptor alpha-subunit constitute a site in which insulin binds.
  Evidence (PMID 16956584; Cricetulus griseus): Insulin binds to the alpha subunit of the insulin receptor (IR) on the cell surface.
3. KRAS (GTPase KRas) up-regulates PIK3CB by binding.
  Evidence (PMID 21779497; Homo sapiens): Grb2 binds and activates sos, which then activates ras, and this activates p110 independently of p85./it was also described that ras interacts with pi3k in a direct manner./lysine residue 227 is essential for the interaction of ras with pi3k.
4. KRAS up-regulates RAF1 by binding.
  Evidence (PMID 10882715; Homo sapiens): Among other effectors, active ras binds and activates the raf kinase, iniziating a kinase cascade involving serine phosporylation of mek1/2 (mapkk) and tyrosine and threonine phosphorylation of erk1/2. the raf family of proteins (raf-1, a-raf, and b-raf) is serine/threonine kinases that bind to the effector region of ras-gtp, thus inducing translocation of the protein to the plasma membrane. Once there, raf proteins are activated and phosphorylated by different protein kinases.. Association of ras with the mapk kinase kinase, raf, initiates the raf mek erk map kinase cascade.
  Evidence (PMID 16293107; Homo sapiens): Among other effectors, active ras binds and activates the raf kinase, iniziating a kinase cascade involving serine phosporylation of mek1/2 (mapkk) and tyrosine and threonine phosphorylation of erk1/2. the raf family of proteins (raf-1, a-raf, and b-raf) is serine/threonine kinases that bind to the effector region of ras-gtp, thus inducing translocation of the protein to the plasma membrane. Once there, raf proteins are activated and phosphorylated by different protein kinases.. Association of ras with the mapk kinase kinase, raf, initiates the raf mek erk map kinase cascade.
5. GSK3B (Glycogen synthase kinase-3 beta) down-regulates KLF5 [nuclear factor] by phosphorylation at Ser303 (QATYFPPsPPSSEPG).
  Evidence (PMID 24398687; Homo sapiens): Stability of the klf5 is mediated by proteasomal degradation via phosphorylation by glycogen synthase kinase 3_ (gsk3_) and recognition by f-box and wd repeat domain-containing 7 (fbw7) of a phosphodegron sequence surrounding serine 303 in klf5
6. GSK3B up-regulates CEBPB [nuclear factor] by phosphorylation at Thr226 (GSSGSLStSSSSSPP); target modified by phosphorylation:Ser237.
  Evidence (PMID 22369944; Homo sapiens): However, the acquisition of dna binding and transactivation capacity of c/ebpbeta is delayed until further phosphorylation (on ser(184) or thr(179)) by gsk3beta occurs.
7. GSK3B up-regulates the activity of CEBPA [nuclear factor] by phosphorylation at Thr230 (GHPTPPPtPVPSPHP), Thr226 (HLQPGHPtPPPTPVP).
  Evidence (PMID 10567568; Mus musculus, NIH-3T3 cell): Glycogen synthase kinase 3 (GSK3) phosphorylates T222 and T226, causing a conformational change in C/EBPα. GSK3-mediated phosphorylation does not, in itself, dramatically alter the activity of C/EBPα in our assays. phosphorylation of C/EBPalpha and other substrates by GSK3 may be required for adipogenesis, since treatment of differentiating preadipocytes with lithium inhibits their conversion to adipocytes.
8. GSK3B up-regulates the activity of CREB1 [nuclear factor] by phosphorylation at Ser129 (QKRREILsRRPSYRK).
  Evidence (PMID 12162494; Rattus norvegicus): GSK-3 can phosphorylate CREB at S129 Transactivation of CREB is significantly reduced (p ≤ 0.05) by 86% for the S129A mutant
9. GSK3B up-regulates the activity of CEBPB [nuclear factor] by phosphorylation at Thr235 (SSSSPPGtPSPADAK).
  Evidence (PMID 22355693; Mus musculus, 3T3-F442A cell): We found that expression of srebf1a depended on GSK3β activity and that GSK3β activity was necessary for C/EBPβ phosphorylation at Thr188
10. INSR (Insulin receptor) [receptor] up-regulates the activity of IRS1 by phosphorylation at Tyr896 (EPKSPGEyVNIEFGS), Tyr465 (GEEELSNyICMGGKG), Tyr612 (TLHTDDGyMPMSPGV), Tyr632 (GRKGSGDyMPMSPKS), Tyr1229 (SSEDLSAyASISFQK), Tyr989 (VPSSRGDyMTMQMSC), Tyr941 (EETGTEEyMKMDLGP).
  Evidence (PMID 7651388; Cricetulus griseus, CHO cell): Therefore, during insulin stimulation irs-1 undergoes tyrosine phosphorylation, and a portion of tyrosine phosphorylated irs-1 associated with the insulin receptor. The insulin receptor substrate-1 (irs-1) is rapidly phosphorylated on several tyrosine residues by the activated insulin receptor. Insulin signals are mediated through tyrosine phosphorylation of specific proteins such as insulin receptor substrate 1 (irs-1) and shc by the activated insulin receptor (ir).
  Evidence (PMID 7651388; Rattus norvegicus): All known IRS proteins contain multiple YXXM motifs that upon phosphorylation by activated insulin receptors A previous study using phosphopeptides suggested that tyrosine-phosphorylated YXXM motifs at positions 608 and 939 in rat IRS-1 bind with high affinity to SH2 domains of p85, and motifs at positions 460 and 987 bind with lower affinity (10).
  Evidence (PMID 11416002; Rattus norvegicus): All known IRS proteins contain multiple YXXM motifs that upon phosphorylation by activated insulin re- ceptors Tyr(612) and Tyr(632) in human insulin receptor substrate-1 are important for full activation of insulin-stimulated phosphatidylinositol 3-kinase activity and translocation of GLUT4 in adipose cells
  Evidence (PMID 12220227; Homo sapiens, adipocyte): Here we show that stimulation by insulin of freshly isolated primary adipocytes resulted in the expected rapid tyrosine phosphorylation of the insulin receptor, IRS-1 and IRS-3. Inhibition of PI 3-kinase enhanced the insulin-stimulated phosphorylation of IRS-1 on (i) Tyr(612) and Tyr(941) (p85 binding sites), concomitant with an increased association of the p85 subunit of PI 3-kinase; (ii) Tyr(896) (a Grb2 binding site); and (iii) Tyr(1229) (an SHP-2 binding site), although little or no binding of SHP-2 to IRS-1 was detectable under any conditions.
11. TGFBR1 (TGF-beta receptor type-1) [receptor] up-regulates ERK1/2 (protein family) (indirect).
  Evidence (PMID 26194464; Homo sapiens): TbRI phosphorylates not only the C-termini of R-Smads but also activates various protein kinases including mitogen-activated protein kinases (MAPKs): extracellular signal regulated kinase (ERK), c-Jun N-terminal kinase (JNK) and p38 MAPK (p38), which then phosphorylate the variable linker regions of R-Smad
12. PIK3CB (Phosphatidylinositol 4,5-bisphosphate 3-kinase catalytic subunit beta isoform) up-regulates the quantity of PIP3 (small molecule) [receptor] by chemical modification.
  Evidence (PMID 21779497; Homo sapiens): The activation of pi3k results in the generation of the second messenger, phosphatidylinositol 3,4,5-triphosphate (pip3) from phosphatidylinositol 4,5-bisphosphate (pip2). In vivo, class i pi3ks primarily generate phosphatidylinositol-3,4,5-trisphosphate (pip3) from phosphatidylinositol- 4,5-bisphosphate (pi-4,5-p2)
13. CREB1 (Cyclic AMP-responsive element-binding protein 1) [nuclear factor] increases the expression of CEBPB [nuclear factor] by transcriptional regulation (indirect).
  Evidence (PMID 14593102; Mus musculus, MEF cell): Expression of constitutively active CREB strongly activated C/EBPbeta promoter-reporter genes, induced expression of endogenous C/EBPbeta, and caused adipogenesis in the absence of the hormonal inducers normally required
14. CEBPB (CCAAT/enhancer-binding protein beta) [nuclear factor] increases the expression of KLF5 [nuclear factor] by transcriptional regulation (indirect).
  Evidence (PMID 16054042; Mus musculus): Klf5 expression is induced by c/ebpbeta and delta. KLF5, in turn, acts in concert with c/ebpbeta/delta to activate the ppargamma2 promoter.
15. CEBPB [nuclear factor] up-regulates the quantity of PPARG [nuclear factor] by transcriptional regulation.
  Evidence (PMID 16431920; Mus musculus): These data suggest that c/CEBP beta activates a single unified pathway of adipogenesis involving its stimulation of PPARgamma expression, which then activates C/EBP alpha expression by dislodging HDAC1 from the promoter for degradation in the proteasome
16. CEBPA (CCAAT/enhancer-binding protein alpha) [nuclear factor] up-regulates Adipogenesis (phenotype) (indirect).
  Evidence (PMID 25451943; Mus musculus, 3T3-L1 cell): Adipogenesis is controlled by a transcriptional cascade composed of a large number of transcriptional factors, among which CCAAT/enhancer-binding protein (C/EBP) ² plays an essential role.
17. KLF5 (Krueppel-like factor 5) [nuclear factor] up-regulates PPARG [nuclear factor] by transcriptional regulation (indirect).
  Evidence (PMID 16054042; Mus musculus): Klf5 expression is induced by c/ebpbeta and delta. KLF5, in turn, acts in concert with c/ebpbeta/delta to activate the ppargamma2 promoter.
18. PIP3 (small molecule) [receptor] up-regulates the activity of PDPK1 by relocalization.
  Evidence (PMID 9637919; Chlorocebus aethiops): In response to PDGF, binding of ptdlns (3,4,5)p3 and/or ptdlns(3,4)p2 to the PH domain of PDK-1 causes its translocation to the plasma membrane where it co-localises with PKB, significantly contributing to the scale of PKB activation.
  Evidence (PMID 21798082; Homo sapiens): Pip3 acts in turn as a docking site for two kinases, phosphoinositide-dependent kinase 1 (PDK1) and AKT, and the subsequent phosphorylation of AKT at serine 308 by PDK1, leading to AKT activation.
19. PIP3 (small molecule) [receptor] up-regulates the activity of PDPK1 by chemical activation.
  Evidence (PMID 9094314; in vitro): We tested the kinase in the presence of several inositol phospholipids and found that only low micromolar concentrations of the D enantiomers of either phosphatidylinositol 3,4,5-triphosphate (PtdIns(3,4,5)P3) or PtdIns(3,4)P2 were effective in potently activating the kinase, which has been named PtdIns(3,4,5)P3-dependent protein kinase-1 (PDK1)
20. IRS1 (Insulin receptor substrate 1) up-regulates the activity of PIK3CB by binding.
  Evidence (PMID 11416002; Mus musculus, NIH-3T3 cell): To examine contributions of specific YXXM motifs in human insulin receptor substrate-1 (IRS-1) to mediating the metabolic actions of insulin, we studied IRS-1 mutants containing various substitutions of Phe for Tyr. In transfected NIH-3T3(IR) cells, insulin stimulation caused a 5-fold increase in phosphatidylinositol 3-kinase (PI3K) activity coimmunoprecipitated with wild-type IRS-1
  Evidence (PMID 14623899; Mus musculus, muscle): As shown previously, IRS-1 was required for insulin-stimulated phosphorylation of Akt in 32D cells, which is consistent with the binding and activation of PI3K by IRS-1 during insulin stimulation
21. IRS1 up-regulates the activity of GRB2 by binding.
  Evidence (PMID 11259577; Homo sapiens, brown adipose tissue): Association ofinsulinreceptor substrate 1 (irs-1) y895 with grb-2 mediates theinsulinsignaling involved in irs-1-deficient brown adipocyte mitogenesis.
22. ERK1/2 (protein family: MAPK3, MAPK1) up-regulates the activity of CEBPB [nuclear factor] by phosphorylation at Thr235 (SSSSPPGtPSPADAK).
  Evidence (PMID 19723873; Homo sapiens, lung cancer cell): Phosphorylation of cebpb at thr(235) peaked at 16 hours in il-1beta-stimulated cells. The mek inhibitor u0126 inhibited this phosphorylation and reduced mmp-1 gene induction.
23. ERK1/2 (protein family) increases the expression of PPARG [nuclear factor] by phosphorylation.
  Evidence (PMID 12270934; Mus musculus, 3T3-L1 cell): Our results suggest that activation of the MEK/ERK signaling pathway during the initial 12 h of adipogenesis enhances the activity of factors that regulate both C/EBPalpha and PPARgamma expression.
24. ERK1/2 (protein family) up-regulates the activity of PPARG [nuclear factor] by phosphorylation at Ser112 (AIKVEPAsPPYYSEK).
  Evidence (PMID 11733495; Homo sapiens): Moreover, the inhibition of erks 1 and 2 with a mek inhibitor, u1026, lead to an inhibition in the decay of ppargamma proteins, indicating that serine phosphorylation influences the degradation of ppargamma in fat cells.
25. ERK1/2 (protein family) up-regulates CDK2 by phosphorylation at Thr160 (GVPVRTYtHEVVTLW); target in CyclinE/CDK2.
  Evidence (PMID 12359725; Homo sapiens): In addition to its role in stimulating cyclin d1 expression and nuclear translocation of cdk2, erk regulates thr-160 phosphorylation of cdk2-cyclin e.
26. ERK1/2 (protein family) up-regulates RPS6KA5 by phosphorylation at Ser360 (TEMDPTYsPAALPQS), Thr581 (PDNQPLKtPCFTLHY).
  Evidence (PMID 18267068; Homo sapiens): Together, our in vivo and in vitro studies indicate that the pkc/c-raf/mek/erk pathway plays a major role in the s6k1 activation in hypertrophic cardiac growth.
27. ERK1/2 (protein family) down-regulates the activity of SOS1 by phosphorylation at Ser1167 (ESAPAESsPSKIMSK), Ser1197 (KAYSPRYsISDRTSI), Ser1132 (TLPHGPRsASVSSIS).
  Evidence (PMID 8816480; Chlorocebus aethiops, COS cell): In this report, we describe the identification of five map kinase sites (s-1137, s-1167, s-1178, s-1193, and s-1197) on hsos1Replacing the MAP kinase phosphorylation sites with alanine residues results in an increase in the binding affinity of Grb2 to hSos1
28. ERK1/2 (protein family) up-regulates the activity of RPS6KA5 by phosphorylation at Ser376 (EKLFQGYsFVAPSIL).
  Evidence (PMID 15568999; Homo sapiens): In the present study, we show that, in addition to being phosphorylated on Thr-581 and Ser-360 by ERK1/2 or p38, MSK1 can autophosphorylate on at least six sites: Ser-212, Ser-376, Ser-381, Ser-750, Ser-752 and Ser-758. Of these sites, the N-terminal T-loop residue Ser-212 and the 'hydrophobic motif' Ser-376 are phosphorylated by the C-terminal kinase domain of MSK1, and their phosphorylation is essential for the catalytic activity of the N-terminal kinase domain of MSK1
29. PPARG (Peroxisome proliferator-activated receptor gamma) [nuclear factor] up-regulates the activity of CEBPA [nuclear factor] by transcriptional regulation (indirect).
  Evidence (PMID 16431920; Mus musculus, MEF cell, 3T3-L1 cell, 3T3-Swiss albino cell; Dislodging hdac1 from the promoter): These data suggest that c/ebp beta activates a single unified pathway of adipogenesis involving its stimulation of ppargamma expression, which then activates c/ebp alpha expression by dislodging hdac1 from the promoter for degradation in the proteasome
30. PPARG [nuclear factor] up-regulates Adipogenesis (phenotype) (indirect).
  Evidence (PMID 16150867; Mus musculus, mammary epithelial cell): Adipocyte differentiation is regulated largely through the actions of the peroxisome proliferator-activated receptor (PPAR) gamma nuclear receptor
31. PDPK1 (3-phosphoinositide-dependent protein kinase 1) up-regulates AKT1 by phosphorylation at Ser473 (RPHFPQFsYSASGTA), Thr308 (KDGATMKtFCGTPEY).
  Evidence (PMID 10226025; Homo sapiens, brain): We have partially purified a kinase from brain extract that phosphorylates Ser473 of PKBalpha in a PtdIns(3,4,5)P3-dependent manner and that is immunoprecipitated with PDK1 antibodies.
  Evidence (PMID 10226025; Homo sapiens, brain): Protein kinase b (pkb) is activated by phosphorylation of thr308 and of ser473. Thr308 is phosphorylated by the 3-phosphoinositide-dependent protein kinase-1 (pdk1) but the identity of the kinase that phosphorylates ser473 (provisionally termed pdk2) is unknown.
  Evidence (PMID 12808134; Homo sapiens): Akt1 and akt2 are phosphorylated and activated by the protein kinase pdk1 at thr-308 or thr-309, respectively, in the activation t-loop, and further activation occurs through phosphorylation at ser-473 or ser-474, respectively. In this paper, we demonstrate that this is indeed the case, and report the purification and initial characterization of a 3 phosphoinositide-dependent protein kinase, pdk1, which activates pkb by phosphorylating it at thr308. Akt is directly phosphorylated and activated by pdk1. Akt/pkb activation requires the phosphorylation of thr308 in the activation loop by the phosphoinositide-dependent kinase 1 (pdk1).
  Evidence (PMID 21798082; Homo sapiens): Pip3 acts in turn as a docking site for two kinases, phosphoinositidedependent kinase 1 (pdk1) and akt, and the subsequent phosphorylation of akt at serine 308 by pdk1, leading to akt activation.
  Evidence (PMID 12167717; Homo sapiens): Together, these results suggest a mechanism in which 3' phosphoinositide lipid-dependent translocation of pkb to the plasma membrane promotes serine 473 phosphorylation, which is, in turn, necessary for pdk1-mediated phosphorylation of threonine 308 and, consequentially, full pkb activation.
32. PDPK1 up-regulates the activity of AKT1 by phosphorylation at Thr308 (KDGATMKtFCGTPEY).
  Evidence (PMID 15718470; Homo sapiens, HeLa cell): Akt/PKB activation requires the phosphorylation of Thr308 in the activation loop by the phosphoinositide-dependent kinase 1 (PDK1) and Ser473 within the carboxyl-terminal hydrophobic motif by an unknown kinase.
  Evidence (PMID 19951971): PIP3 recruits PDK1 and AKT to the plasma membrane, where PDK1 phosphorylates AKT on Thr308 in the activation loop of the kinase domain.
33. RPS6KA5 (Ribosomal protein S6 kinase alpha-5) up-regulates CREB1 [nuclear factor] by phosphorylation at Ser119 (EILSRRPsYRKILND).
  Evidence (PMID 9687510; Homo sapiens, HeLa cell): Msk1 is localized in the nucleus of unstimulated or stimulated cells, and phosphorylates creb at ser133_ .MSK1 Is activated in vitro by mapk2/erk2 or sapk2/p38. Endogenous msk1 is activated in 293 cells by either growth factor/phorbol ester stimulation, or by exposure to uv radiation, and oxidative and chemical stres msk was the kinase responsible for phosphorylation of the transcription factor creb in response to tcr stimulation. Pka, ca2+-calmodulin-dependent kinase iv (camkiv), msk, p70s6k and rsk phosphorylate creb.
34. CDK2 (Cyclin-dependent kinase 2) up-regulates CEBPB [nuclear factor] by phosphorylation at Thr235 (SSSSPPGtPSPADAK); acting in CyclinA2/CDK2.
  Evidence (PMID 17601773; Homo sapiens): Mass spectrometric analysis revealed that cdk2/cyclina phosphorylates c/ebpbeta on thr(188) and is required for phosphorylation (on ser(184) or thr(179)) of c/ebpbeta by gsk3beta and maintenance of dna binding activity.
  Evidence (PMID 22369944; Homo sapiens): Mass spectrometric analysis revealed that cdk2/cyclina phosphorylates c/ebpbeta on thr(188) and is required for phosphorylation (on ser(184) or thr(179)) of c/ebpbeta by gsk3beta and maintenance of dna binding activity.
35. CDK2 acts, with unknown effect, on SMAD3 by phosphorylation at Ser204 (NHSMDAGsPNLSPNP), Ser208 (DAGSPNLsPNPMSPA).
  Evidence (PMID 15241418; in vitro): Thus, we have shown that Smad3 is phosphorylated by CDK4 and CDK2. Mutation of its CDK phosphorylation sites increases its transcriptional activity and antiproliferative function.   Thr 8 and the four sites in the linker (Thr 178, Ser 203, Ser 207 and Ser 212). Each of the five sites was phosphorylated by both CDK4 and CDK2 in vitro, and only Thr 8, Thr 178 and Ser 212 were phosphorylated by CDK4 and CDK2 in vivo phosphorylated by both CDK4 and CDK2 in vitro, and only Thr 8, Thr 178 and Ser 212 were phosphorylated by CDK4 and CDK2 in vivo.
  Evidence (PMID 15241418; in vitro): Thus, we have shown that Smad3 is phosphorylated by CDK4 and CDK2. Mutation of its CDK phosphorylation sites increases its transcriptional activity and antiproliferative function. We propose that under physiological conditions, phosphorylation of Smad3 by CDK inhibits its transcriptional activity, contributing to a decreased level of p15 and an increased level of c-Myc, thus facilitating cell cycle progression from G1 to S phase.
36. CDK2 down-regulates SMAD3 by phosphorylation at Ser213 (NLSPNPMsPAHNNLD), Thr8 (MSSILPFtPPIVKRL).
  Evidence (PMID 15241418; Homo sapiens): We have mapped cdk4 and cdk2 phosphorylation sites to thr 8, thr 178 and ser 212 in smad3. taken together, these findings indicate that cdk phosphorylation of smad3 inhibits its transcriptional activity and antiproliferative function
  Evidence (PMID 19114991; Homo sapiens): In the nucleus cdk2/4-mediated phosphorylation of smad3 occurs mostly at thr8, thr179, and ser213. Cdk-dependent phosphorylation of smad3 inhibits its transcriptional activity
37. CDK2 up-regulates the activity of NR3C1 [nuclear factor] by phosphorylation at Ser203 (DLEFSSGsPGKETNE), Ser211 (PGKETNEsPWRSDLL).
  Evidence (PMID 9199329; in vitro): Cyclin-dependent kinase (CDK) and mitogen-activated protein kinase (MAPK) phosphorylate the rat glucocorticoid receptor in vitro at distinct sites that together correspond to the major phosphorylated receptor residues observed in vivo; MAPK phosphorylates receptor residues threonine 171 and serine 246, whereas multiple CDK complexes modify serines 224 and 232. MAPKs and CDKs exert opposite effects on receptor transcriptional enhancement. From our results, we speculate that activators of the MAPK pathway, such as growth factors, insulin, and certain oncoproteins, or inhibitors of CDK function, such as tumor growth factor beta (TGF_), p21, and p27, might attenuate receptor-induced transcrip- tional responses. In contrast, negative regulators of MAPK, such as pKA, as well as activators of CDK, such as the cyclins or CAKs, should potentiate receptor action.
38. CDK2 down-regulates the activity of SMAD3 by phosphorylation at Thr8 (MSSILPFtPPIVKRL), Thr179 (PQSNIPEtPPPGYLS), Ser213 (NLSPNPMsPAHNNLD).
  Evidence (PMID 15241418; Homo sapiens): We have mapped CDK4 and CDK2 phosphorylation sites to Thr 8, Thr 178 and Ser 212 in Smad3. Mutation of the CDK phosphorylation sites increases Smad3 transcriptional activity,
  Evidence (PMID 15241418; Homo sapiens): We have mapped cdk4 and cdk2 phosphorylation sites to thr 8, thr 178 and ser 212 in smad3. taken together, these findings indicate that cdk phosphorylation of smad3 inhibits its transcriptional activity and antiproliferative function
  Evidence (PMID 19114991; Homo sapiens): In the nucleus cdk2/4-mediated phosphorylation of smad3 occurs mostly at thr8, thr179, and ser213. Cdk-dependent phosphorylation of smad3 inhibits its transcriptional activity
  Evidence (PMID 15241418; Homo sapiens): We have mapped CDK4 and CDK2 phosphorylation sites to Thr 8, Thr 178 and Ser 212 in Smad3. Mutation of the CDK phosphorylation sites increases Smad3 transcriptional activity
39. CDK2 down-regulates FOXO1 [nuclear factor] by phosphorylation at Ser249 (EGGKSGKsPRRRAAS).
  Evidence (PMID 17038621; Homo sapiens): Cdk2 specifically phosphorylated foxo1 at serine-249 (ser249) in vitro and in vivo. Phosphorylation of ser249 resulted in cytoplasmic localization and inhibition of foxo1.
40. GRB2 (Growth factor receptor-bound protein 2) up-regulates the activity of SOS1 by relocalization.
  Evidence (PMID 23452850; Mus musculus, embryonic cell line; GRB2 associated guanine nucleotide exchange factor Sos activates Ras through the exchange of GDP for GTP): Interaction domains of sos1/grb2 are finely tuned for cooperative control of embryonic stem cell fate.
  Evidence (PMID 8479541; Homo sapiens; GRB2 associated guanine nucleotide exchange factor Sos activates Ras through the exchange of GDP for GTP): Furthermore, our results indicate that the interaction domains of sos1 and grb2 have evolved so as to bind ligands not with maximal strength but with specificities and affinities that maintain cooperativity. Grb2 binds and activates sos, which then activates ras, and this activates p110 independently of p85.
41. AKT1 (RAC-alpha serine/threonine-protein kinase) down-regulates RAF1 by phosphorylation at Ser259 (SQRQRSTsTPNVHMV).
  Evidence (PMID 16854453; Homo sapiens, breast cancer cell, prostate gland cancer cell): Akt and protein kinase a (pka) phosphorylate s259 on raf-1 and inhibit its activity.
  Evidence (PMID 10576741; Homo sapiens, myoblast, muscle, myotube): Akt and protein kinase a (pka) phosphorylate s259 on raf-1 and inhibit its activity.
  Evidence (PMID 22798428; Homo sapiens): Akt negatively regulates the raf and gsk-3 kinases and the cell cycle regulatory transcription factor fkhr.
42. AKT1 up-regulates the activity of CREB1 [nuclear factor] by phosphorylation at Ser119 (EILSRRPsYRKILND).
  Evidence (PMID 9829964; Homo sapiens, HEK-293 cell): When overexpressed in serum-stimulated cells, Akt/PKB potently induced Ser-133 phosphorylation of CREB and promoted recruitment of CBP. Correspondingly, Akt/PKB stimulated target gene expression via CREB in a phospho(Ser-133)-dependent manner.
43. AKT1 down-regulates NR3C1 [nuclear factor] by phosphorylation at Ser134 (ANLNRSTsVPENPKS).
  Evidence (PMID 24291004; Homo sapiens, acute lymphoblastic leukemia cell): Akt1 impairs glucocorticoid-induced gene expression by direct phosphorylation of nr3c1 at position s134 and blocking glucocorticoid-induced nr3c1 translocation to the nucleus
44. AKT1 down-regulates SMAD3 by binding.
  Evidence (PMID 15048128; Homo sapiens): Pkb inhibits smad3 by preventing its phosphorylation, binding to smad4 and nuclear translocation. [...] Regulation of smad3 by pkb occurs through a kinase-activity-independent mechanism, resulting in a decrease in smad3-mediated transcription and protection of cells against tgf-beta-induced apoptosis.
45. AKT1 destabilizes FOXO1 [nuclear factor] by phosphorylation.
  Evidence (PMID 21440011; Homo sapiens): Phosphorylation of FoxOs by Akt inhibits transcriptional functions of FoxOs and contributes to cell survival, growth and proliferation.The PI3K/Akt signaling regulates cell proliferation and survival in part by phosphorylating FoxOs to promote their interaction with 14-3-3 protein that results in nuclear exclusion and eventual ubiquitin proteasome pathway (UPP)-dependent degradation of FoxOs
46. AKT1 down-regulates the activity of FOXO1 [nuclear factor] by phosphorylation at Ser256 (SPRRRAAsMDNNSKF), Thr24 (LPRPRSCtWPLPRPE).
  Evidence (PMID 18423396; Mus musculus, MEF cell): Akt1/PKBalpha was found to be the major regulator of phosphorylation and nuclear export ofFoxO1, whose presence in the nucleus strongly attenuates adipocyte differentiation.
  Evidence (PMID 10377430; in vitro, CV-1 cell): Here we show that the activation of phosphatidylinositol 3 (PI3) kinase by extracellular growth factors induces phosphorylation, nuclear export, and transcriptional inactivation of FKHR1, a member of the FKHR subclass of the forkhead family of transcription factors. Protein kinase B (PKB)/Akt, a key mediator of PI3 kinase signal transduction, phosphorylated recombinant FKHR1 in vitro at threonine-24 and serine-253. Mutants FKHR1(T24A), FKHR1(S253A), and FKHR1(T24A/S253A) were resistant to both PKB/Akt-mediated phosphorylation and PI3 kinase-stimulated nuclear export.
47. AKT1 down-regulates GATA2 [nuclear factor] by phosphorylation at Ser401 (QTRNRKMsNKSKKSK).
  Evidence (PMID 15837948; Homo sapiens, monocyte; PI-3K/Akt-dependent manner.): We show that insulin induces gata2 phosphorylation on serine 401 in a pi-3k/akt-dependent manner. Insulin-dependent phosphorylation of serine 401 impairs gata2 translocation to the nucleus and its dna binding activity
48. SMAD3 (SMAD family member 3) down-regulates the activity of CEBPA [nuclear factor] by binding.
  Evidence (PMID 12524424; Mus musculus): Thus, repression of the activity of C/EBPs by Smad3/4 at C/EBP binding sites inhibited transcription from the PPAR2 and leptin promoters
49. SMAD3 down-regulates the activity of CEBPB [nuclear factor] by binding.
  Evidence (PMID 12524424; Mus musculus): Thus, repression of the activity of C/EBPs by Smad3/4 at C/EBP binding sites inhibited transcription from the PPAR2 and leptin promoters
50. NR3C1 (Glucocorticoid receptor) [nuclear factor] increases the expression of CEBPA [nuclear factor] by transcriptional regulation (indirect).
  Evidence (PMID 11279134; Mus musculus, 3T3-L1 cell): The differentiation of 3T3-L1 preadipocytes is regulated in part by a cascade of transcriptional events involving activation of the CCAAT/enhancer-binding proteins (C/EBPs) and peroxisome proliferator-activated receptor gamma (PPARgamma) by dexamethasone (DEX), 3-isobutyl-1-methylxanthine (MIX), and insulin
51. NR3C1 [nuclear factor] up-regulates the activity of CEBPB [nuclear factor] by binding.
  Evidence (PMID 11279134; Mus musculus, 3T3-L1 cell): The differentiation of 3T3-L1 preadipocytes is regulated in part by a cascade of transcriptional events involving activation of the CCAAT/enhancer-binding proteins (C/EBPs) and peroxisome proliferator-activated receptor gamma (PPARgamma) by dexamethasone (DEX), 3-isobutyl-1-methylxanthine (MIX), and insulin
  Evidence (PMID 9428795; Rattus norvegicus): We have shown that one of the functions of the GR to activate transcription of the AGP gene is to recruit C/EBPbeta and to maintain it bound at its target DNA sequences (SRU)
52. NR3C1 [nuclear factor] increases the expression of PPARG [nuclear factor] by transcriptional regulation (indirect).
  Evidence (PMID 11279134; Mus musculus, 3T3-L1 cell): The differentiation of 3T3-L1 preadipocytes is regulated in part by a cascade of transcriptional events involving activation of the CCAAT/enhancer-binding proteins (C/EBPs) and peroxisome proliferator-activated receptor gamma (PPARgamma) by dexamethasone (DEX), 3-isobutyl-1-methylxanthine (MIX), and insulin
53. NR3C1 [nuclear factor] up-regulates the quantity of CEBPD [nuclear factor] by transcriptional regulation.
  Evidence (PMID 1840554; Mus musculus, 3T3-L1 cell): The expression levels of both C/EBPB and C/EBPD are increased dramatically during the time of hormonal stimulation (see Fig. 8). Furthermore, the C/EBPB- and C/EBPD encoding genes are activated directly by adipogenic hormones
54. FOXO1 (Forkhead box protein O1) [nuclear factor] represses the expression of PPARG [nuclear factor] by transcriptional regulation (indirect).
  Evidence (PMID 16670091; Rattus norvegicus): FOXO1 coexpression dose-dependently repressed transcription from either the PPARgamma 1 or PPARgamma2 promoter reporter by 65%, whereas insulin (100 nm, 20-24 h) either partially or completely reversed this effect.
55. GATA2 (Endothelial transcription factor GATA-2) [nuclear factor] down-regulates the activity of PPARG [nuclear factor].
  Evidence (PMID 20510530; Homo sapiens): GATA2 interacts directly with PPARG and C/EBP a , which may deplete PPARG involved in the promotion of adipogenesis
56. CEBPD (CCAAT/enhancer-binding protein delta) [nuclear factor] increases the expression of PPARG [nuclear factor] by transcriptional regulation (indirect).
  Evidence (PMID 10649448; Mus musculus, 3T3-L1 cell): We conclude that glucocorticoid-induced adipogenesis from bone marrow stromal cells is mediated through a reaction cascade in which dexamethasone transcriptionally activates C/EBPdelta; C/EBPdelta then binds to PPARgamma2 promoter and transactivates PPARgamma2 gene expression.

Genes: AKT1, CDK2, CEBPA, CEBPB, CEBPD, CREB1, FOXO1, GATA2, GRB2, GSK3B, INS, INSR, IRS1, KLF5, KRAS, MAPK1, MAPK3, NR3C1, PDPK1, PIK3CB, PPARG, RAF1, RPS6KA5, SMAD3, SOS1, TGFB1, TGFBR1